# hsa-miR-181d-5p

Organism: Mus musculus
Source: miRTarBase
Content: experimentally tested microRNA to target interactions; genes are those of the organism named

Weak evidence from HITS-CLIP聽, PMID 24038734 (2):
- Unc5b (unc-5 netrin receptor B)
- Ddit4 (DNA-damage-inducible transcript 4)
